Increase, Ovarian somatic cell apoptosis (F3)
Key event 1783, AOP-Wiki

Level of organisation: Cellular
Upstream events: Increase, Caspase transcription (F3)
Downstream events: Increase, Ovarian follicle breakdown (F3)

Part of:
- DNA methyltransferase inhibition leading to transgenerational effects (2) (AOP 341, as key event)